# tryptophanyl-tRNA synthetase
KEGG ortholog K01867
Symbol: WARS, trpS
EC: 6.1.1.2

Reactions catalysed:
ATP + L-Tryptophan + tRNA(Trp) <=> AMP + Diphosphate + L-Tryptophanyl-tRNA(Trp) (R03664)

Pathways:
Aminoacyl-tRNA biosynthesis (map00970)

Diseases:
Distal hereditary motor neuropathies (H00856)
Infantile-onset parkinsonism-dystonia (H02676)
Neurodevelopmental disorder with aminoacyl-tRNA synthetase defect (H02709)

Functional classification:
KEGG Orthology (KO) > Brite Hierarchies > Protein families: metabolism > Amino acid related enzymes
KEGG Orthology (KO) > Brite Hierarchies > Protein families: genetic information processing > Transfer RNA biogenesis
Enzymes > 6. Ligases > 6.1  Forming carbon-oxygen bonds > 6.1.1  Ligases forming aminoacyl-tRNA and related compounds > 6.1.1.2  tryptophan---tRNA ligase
Amino acid related enzymes > Aminoacyl-tRNA synthetase > Class I (G)
Transfer RNA biogenesis > Eukaryotic type > Aminoacyl-tRNA synthetases (AARSs) > Other AARSs
Transfer RNA biogenesis > Prokaryotic type > Aminoacyl-tRNA synthetases (AARSs) > Other AARSs
Aminoacyl-tRNA synthetases [br01613.html] > Aminoacyl-tRNA synthetases in prokaryotes and eukaryotes

Genes in model organisms:
Homo sapiens (human): WARS2, WARS1
Mus musculus (house mouse): Wars1, Wars2
Drosophila melanogaster (fruit fly): TrpRS-m, TrpRS
Caenorhabditis elegans (nematode): wars-1
Saccharomyces cerevisiae (budding yeast): MSW1, WRS1
Arabidopsis thaliana (thale cress): OVA4, AT3G04600
Escherichia coli K-12 MG1655: trpS
Bacillus subtilis subsp. subtilis 168: trpS
Rattus norvegicus (rat): Wars1, Wars2
Danio rerio (zebrafish): wars1, wars2
Schizosaccharomyces pombe (fission yeast): wrs1, msw1
Oryza sativa japonica (Japanese rice): 4326551, 4352435
Mycobacterium tuberculosis H37Rv: trpS
Pseudomonas aeruginosa PAO1: trpS
Synechocystis sp. PCC 6803: trpS

Cross-references:
COG: COG0180
GO: 0004830

References:
Rubin BY et al. Interferon induces tryptophanyl-tRNA synthetase expression in human fibroblasts. J Biol Chem 266:24245-8 (1991) PMID:1761529
Park SG et al. Aminoacyl tRNA synthetases and their connections to disease. Proc Natl Acad Sci U S A 105:11043-9 (2008) doi:10.1073/pnas.0802862105
